Azetidinecarboxylic Acid
Mus musculus, Comparative Toxicogenomics Database, MeSH D001383

Azetidinecarboxylic Acid results in increased expression of mRNA:
- Hspa1a, Hspa1b (PMID 12085988)

Effects on cell and tissue processes:
- [bisphenol F affects amino acid metabolic process] which results in increased abundance of Azetidinecarboxylic Acid, in Liver (PMID 38685157)
- Azetidinecarboxylic Acid affects cellular response to stress, in Skin, Cell Line, Tumor (PMID 3093479)
